MNXR199588: reaction in the MetaNetX namespace

Reaction: (pyruvoyl)adenylate (MNXM1559617) + a holo-[pyruvoyl-carrier protein] (MNXM1562915) = a pyruvoyl-[pyruvoyl-carrier protein] (MNXM1563087) + H(+) (MNXM1) + AMP (MNXM728294)
Mass and charge balanced.
Compounds:
- (pyruvoyl)adenylate (MNXM1559617; metacycM:CPD-25321), C13H15N5O9P, charge -1, SMILES CC(=O)C(=O)OP(=O)([O-])OC[C@H]1O[C@@H](N2C=NC3=C2N=CN=C3N)[C@H](O)[C@@H]1O
- a holo-[pyruvoyl-carrier protein] (MNXM1562915; metacycM:Holo-Pyruvoyl-Carrier-Proteins), C14H25N3O8PS*2, charge -1, SMILES [*]N[C@@H](COP(=O)([O-])OCC(C)(C)[C@@H](O)C(=O)NCCC(=O)NCCS)C([*])=O
- a pyruvoyl-[pyruvoyl-carrier protein] (MNXM1563087; metacycM:Pyruvoyl-Pyruvoyl-Carrier-Proteins), C17H27N3O10PS*2, charge -1, SMILES [*]N[C@@H](COP(=O)([O-])OCC(C)(C)[C@@H](O)C(=O)NCCC(=O)NCCSC(=O)C(C)=O)C([*])=O
- H(+) (MNXM1; mnx:PROTON), H, charge 1, SMILES [H+]
- AMP (MNXM728294; chebi:456215), C10H12N5O7P, charge -2, SMILES NC1=NC=NC2=C1N=CN2[C@@H]1O[C@H](COP(=O)([O-])[O-])[C@@H](O)[C@H]1O

The same reaction in each source database:
- MetaCyc RXN-22852: (pyruvoyl)adenylate + a holo-[pyruvoyl-carrier protein] => a pyruvoyl-[pyruvoyl-carrier protein] + AMP + H+
